MNXR187981: reaction in the MetaNetX namespace

Reaction: 1,2-di-(9Z,12Z-octadecadienoyl)-sn-glycero-3-phosphocholine + 2 FERRICYTOCHROME-B5 + 2 H2O = 2 FERROCYTOCHROME-B5 + O2 + 1-(9Z,12Z-octadecadienoyl)-2-(9Z-octadecenoyl)-sn-glycero-3-phosphocholine
Not balanced or not checked.
Compounds:
- 1,2-di-(9Z,12Z-octadecadienoyl)-sn-glycero-3-phosphocholine (MNXM6595; chebi:42027), C44H80NO8P, charge 0, SMILES CCCCC/C=C\C/C=C\CCCCCCCC(=O)OC[C@H](COP(=O)([O-])OCC[N+](C)(C)C)OC(=O)CCCCCCC/C=C\C/C=C\CCCCC
- FERRICYTOCHROME-B5 (MNXM726595; seedM:cpd27029), C34H30FeN4O4*, charge -1, SMILES [*][Fe-]123N4C5=CC6=C(C=C)C(C)=C(C=C7C(C)=C(CCC(=O)[O-])C(=[N+]71)[CH+]C1=C(CCC(=O)[O-])C(C)=C(C=C4C(C=C)=C5C)N12)N63
- H2O (WATER; mnx:WATER), H2O, charge 0, SMILES [H]O[H]
- FERROCYTOCHROME-B5 (MNXM726613; seedM:cpd27031), C34H30FeN4O4*, charge -2, SMILES [*][Fe-2]123N4C5=CC6=C(C=C)C(C)=C(C=C7C(C)=C(CCC(=O)[O-])C(=[N+]71)[CH+]C1=C(CCC(=O)[O-])C(C)=C(C=C4C(C=C)=C5C)N12)N63
- O2 (MNXM735438; chebi:15379), O2, charge 0, SMILES O=O
- 1-(9Z,12Z-octadecadienoyl)-2-(9Z-octadecenoyl)-sn-glycero-3-phosphocholine (MNXM7977; chebi:89597), C44H82NO8P, charge 0, SMILES CCCCC/C=C\C/C=C\CCCCCCCC(=O)OC[C@H](COP(=O)([O-])OCC[N+](C)(C)C)OC(=O)CCCCCCC/C=C\CCCCCCCC

The same reaction in each source database:
- ModelSEED rxn48402: O2 + 2 H+ + 1-18:2-2-18:1-phosphatidylcholine + 2 FERROCYTOCHROME-B5 = 2 H2O + 1,2-(9Z,12Z-octadecadienoyl)-sn-glycero-3-phosphocholine + 2 FERRICYTOCHROME-B5
